Curated chemical-gene interactions, Comparative Toxicogenomics Database
Organism: Chlorocebus aethiops

The compound results in decreased activity of protein:
- PTGS1, PTGS2 (PMID 11852909)

Compound: Indomethacin (MeSH D007213)
